(2S,5R)-2-(2-hydroxypropan-2-yl)-5,9-dimethyl-1-oxaspiro[5.5]undec-8-ene-7,10-dione (cpd28809) in ModelSEED biochemistry

formula C15H22O4, charge 0, mass 266.336

Synonyms: heliespirone B hypothetical precursor

Formed in:
- (-)-heliannuol A <=> (2S,5R)-2-(2-hydroxypropan-2-yl)-5,9-dimethyl-1-oxaspiro[5.5]undec-8-ene-7,10-dione (rxn28452)
Consumed in:
- 2 H+ + (2S,5R)-2-(2-hydroxypropan-2-yl)-5,9-dimethyl-1-oxaspiro[5.5]undec-8-ene-7,10-dione <=> (2S,5R,6R,11S)-11-hydroxy-2-(2-hydroxypropan-2-yl)-5,9-dimethyl-1-oxaspiro[5.5]undec-9-en-8-one (rxn28453)